Candidate Homo sapiens genes, from OCR of the figure and alias matching: CD28, CD4, LCK, PDK1, PYY, ZAP70, VAV1, FOS, MYC, REL, JUN, CARMAL

Caption: Proximal T-cell signaling cascade. Proximal signaling pathways downstream of the T-cell receptor (TCR)-antigen presenting cell (APC)ignaling complex (as described in ) are responsible for the cascade of events leading to metabolic reprogramming including the transcription of amino acid transporter and enzymes involved in metabolism of nutrients and biosynthesis of polyamines []. Phosphorylation of the immunoreceptor tyrosine-based activation motifs (ITAMs) on the cytoplasmic side of the TCR/CD3 complex engage numerous cascading interactions largely mediated by phosphorylation, dephosphorylation or ubiquitinylation resulting in cellular activation []. The initiating signal is generated by lymphocyte protein tyrosine kinase (Lck) and other proto-oncogene tyrosine-protein kinase (Src) family tyrosine kinases including the zeta-chain associated protein kinase (Zap-70) that is recruited to the TCR/CD3 complex. Costimulation through leukocyte-associated antigen-1 (LFA1) which is an integrin involved in T-cell migration or CD28 interaction with CD80 (B7-1) or CD86 (B7-2) (see also ) activates the phosphorylation of the YXXM or YNPP signaling motifs [] which regulates glucose metabolism. CD28 leads to stable recruitment of the adaptor protein Grb2/GADS along with interleukin-2-indicible T-cell kinase (Itk), Lck, and phosphatidylinositide 3 kinase (PI3K) heterodimer p85/p110 and SLP76. These interactions promote the activation of VAV-1, RasGRP, and the Ras/Raf/MEK/Erk pathway downstream of phosphorylated SLP-76 and Zap-70 modulating the TCR signal strength []. A complement of transcription factors nuclear factor of activated T-cells (NFAT), cAMP response element-binding protein (CREB), Fox family transcription factor c-Fos, Jun (when in combination with c-Fos forms the AP-1 early response transcription factor complex, nuclear factor kappa-light-chain-enhancer of activated B cells (NFκB), an NFκB family member c-Rel, and c-Myc which coordinately regulate gene expression. Activation of CD28 leads to the phosphorylation of PI3K, phosphatidylinositol-3,4 bisphosphate (PIP2) and phosphoinositide-dependent kinase 1 (PDK1) [] which integrates the TCR and CD28 signaling to induce the NFκB pathway including protein kinase C-theta (PKC-θ), and inhibits the ubiquitin ligase c-Cbl [] leading to activation of Bcl10, Malt1, Carma1 (CBM) complex leading to IKKαβγ activation of NFκB and REL []. In addition to PKC-θ, phosphorylation of Akt is critical for the regulation of mTORC1 and mTORC2 complexes of mTOR that bind GβL and raptor or rictor, respectively [,]. This is a critical step in c-Myc-dependent transcriptional regulation that stimulates dramatic changes in metabolism including glucose, amino acid, nucleotide and polyamine biosynthesis [,]. Divalent cations such as calcium (Ca2+) are induce downstream of phospholipase C γ1, PIP2, and indo inositol-1,4,5 triphosphate (IP3) which mobilizes the release of intracellular Ca2+ stores from the endoplasmic reticulum (Ca2+-ER) a potential metabolic switch that suppresses intratumoral T-cell function []. Sustained signaling then promotes the influx of extracellular Ca2+ into the cells through calcium release-activated Ca2+ (CRAC) channels. Calcium-calmodulin interactions (Ca2+/CaM) then activates the phosphatase calcineurin and calcium/calmodulin-dependent protein kinase type IV calmodulin (CaMKIV), which dephosphorylates the cytoplasmic subunits of nuclear factor of activated T-cells (NFAT) exposing a nuclear localization signal resulting in nuclear transport and phosphorylates CREB, respectively.
Paper: Role of Polyamines in Immune Cell Functions. Rebecca S. Hesterberg, et al. Med Sci (Basel). 2018 Mar;6(1):22. PMC5872179, Figure 2
Pathway figure: Proximal T-cell signaling cascade
